# OTOGL
Organism: Homo sapiens
Identifier: Q3ZCN5
Protein name: Otogelin-like protein

Regulation collected from pathway and interaction resources:
AR (Androgen receptor) regulates transcription of OTOGL [HTRIdb; PMID 20610535]
E2F4 (Transcription factor E2F4) regulates transcription of OTOGL [HTRIdb; PMID 17531812]
FOXP3 (Forkhead box protein P3) regulates transcription of OTOGL [HTRIdb; PMID 20554955]

Intercellular roles and location: ecm, secreted